Automatic matches of the figure's words to Homo sapiens gene names (unchecked): FOXM1, HULC, HMGCR, SQLE, ABCG1, ABCA1

Caption: Metabolic pathways of cholesterol in HCC (by Figdraw 2.0). HMGCR is a rate-limiting enzyme for cholesterol synthesis in the mevalonate pathway, affecting the synthesis of mevalonate and acting on LXRs, which could be blocked by statins. Furthermore, LXRs functions to regulate cholesterol homeostasis by transactivation of metabolic players as SREBP1 and FASN. HMGCR, 3-Hydroxy-3-Methylglutaryl-CoA Reductase; SQLE, Squalene Epoxidase; SREBP1, sterol regulatory element-binding protein 1; FOXM1, Forkhead Box Protein M1; LXRs, Liver X Receptors; ABCG1, ATP-Binding Cassette Sub-family G Member 1; ABCA1 ATP-Binding Cassette Sub-family A Member 1
Paper: Novel Strategies against Hepatocellular Carcinoma through Lipid Metabolism. Yuanyuan Yang, et al. Oncol Res. 2025;33(11). PMC12573190, F4
Pathway figure: Novel Strategies against Hepatocellular Carcinoma through Lipid Metabolism
